Pathway: protein lipoylation via endogenous pathway
Organism: Leishmania major

Class: Protein modification

Sub-pathway: protein N(6)-(lipoyl)lysine from octanoyl-[acyl-carrier-protein]
Step 2 of 2: Lipoyl synthase, mitochondrial, gene LmjF19.0350, UniProt Q4QDI6, EC 2.8.1.8
  [[Fe-S] cluster scaffold protein carrying a second [4Fe-4S](2+) cluster] + N(6)-octanoyl-L-lysyl-[protein] + 2 oxidized [2Fe-2S]-[ferredoxin] + 2 S-adenosyl-L-methionine + 4 H(+) = [[Fe-S] cluster scaffold protein] + N(6)-[(R)-dihydrolipoyl]-L-lysyl-[protein] + 4 Fe(3+) + 2 hydrogen sulfide + 2 5'-deoxyadenosine + 2 L-methionine + 2 reduced [2Fe-2S]-[ferredoxin] [RHEA:16585]
  Cofactors: [4Fe-4S] cluster
  Location: Mitochondrion
  Evidence for the pathway: by sequence model
